Penicillin and cephalosporin biosynthesis in Zea mays
Subsystem of Published model iRS1563, a genome-scale metabolic model of Zea mays. It holds 1 reaction.
The model file names no subsystems; reactions are grouped by the subsystem or pathway that their identifiers have in BiGG, VMH, KEGG or MetaCyc, so a group may be only a fragment of its pathway.

1. rxn02896
   Isopenicillin N <-> Penicillin N  (cytoplasm)